Kinase: Ulk1 (unc-51 like kinase 1)
Organism: Mus musculus
Source: PhosphoSitePlus kinase-substrate dataset
Notation: residue and position, then seven residues on each side, with modifiable residues in lower case

Substrates (8):
- Atg13 (autophagy related 13): S354 DTETVSNsSEGRAsP (in vivo and in vitro, human kinase)
- Becn1 (beclin 1, autophagy related): S14 SSSTMQVsFVCQRCS (in vivo and in vitro, human kinase); S14 SSSTMQVsFVCQRCS (in vivo and in vitro)
- Ulk1 (unc-51 like kinase 1): S1047 RRLsALLsGVYA___ in DUF3543 (in vivo and in vitro, human kinase); T180 QSNMMAAtLCGSPMY in Pkinase (in vivo and in vitro, human kinase)
- Sqstm1 (sequestosome 1): S351 SsKEVDPsTGELQsL (in vivo and in vitro, human kinase); S405 ESLSQMLsMGFsDEG in UBA_5 (in vivo, human kinase); S409 QMLsMGFsDEGGWLT in UBA_5 (in vivo and in vitro, human kinase)
- Fundc1 (FUN14 domain containing 1): S17 DyEsDDEsyEVLDLT (in vivo)
- Ldha (lactate dehydrogenase A): S196 VLGEHGDsSVPVWSG (in vivo and in vitro, human kinase)
- Rab9 (RAB9, member RAS oncogene family): S179 ILAtEDRsEHLIQTD (in vivo, human kinase); S179 ILAtEDRsEHLIQTD (in vivo and in vitro)
- Pikfyve (phosphoinositide kinase, FYVE type zinc finger containing): S327 MVPSYETsVsPQANR (in vivo, human kinase); S1548 DtsPRNIsPGLHNGE (in vivo, human kinase); S710 KILLLKCsIEYLYRE in Cpn60_TCP1 (in vivo, human kinase); T309 RNRsAsItNLsLDRS (in vivo, human kinase)
